fezf2 (ZFIN:ZDB-GENE-001103-3)
Organism: Danio rerio
Type: Gene Ontology causal activity model

Annotated activities:
- fezf2 acts causally upstream of or within nervous system development [mutant phenotype: PMID 15219677]
- fezf2 acts causally upstream of or within forebrain neuron differentiation [mutant phenotype: PMID 18799544]
- fezf2 acts causally upstream of or within diencephalon development [mutant phenotype: PMID 17164418]
- fezf2 acts causally upstream of or within central nervous system neuron development [mutant phenotype: PMID 10191060]
- fezf2 acts causally upstream of or within forebrain development [mutant phenotype: PMID 12469125]
- fezf2 acts causally upstream of or within commissural neuron axon guidance [mutant phenotype: PMID 21471212]
- fezf2 acts causally upstream of or within hypothalamus development [mutant phenotype: PMID 18003738]
- fezf2 acts causally upstream of or within negative regulation of DNA-templated transcription [mutant phenotype: PMID 12469125]
- fezf2 acts causally upstream of or within regulation of Notch signaling pathway [mutant phenotype: PMID 25319688]
- fezf2 acts causally upstream of or within mammillary body development [mutant phenotype: PMID 23533176]
- fezf2 acts causally upstream of or within neuronal stem cell population maintenance [mutant phenotype: PMID 25319688]
- fezf2 has zinc ion binding [sequence similarity: PMID 12469125]